linsidomine
Sus scrofa, Comparative Toxicogenomics Database, MeSH C002385

Linsidomine results in increased expression of mRNA:
- DDIT3, FOS, HSPA5 (PMID 18086661)
